Organism: Homo sapiens
Source: DisGeNet, disease

Members (448):
- ABCB1, ABCC1, ABCG2, ABL1, ACHE, ACTA2, ACVR1, ADAM10, ADAMTS1, ADAR, AFP, AGR2, AHR, AKAP12, AKT1, AKT2, ALDOA, ALKBH8, ANGPTL4, APC2, APOBEC3A, APOBEC3B, APRT, AR, ARAF, AREG, ARF1, ARHGDIA, ARRDC3, ARTN, ATM, ATP7B, AURKA, BAG1, BAP1, BARD1, BAX, BCAR3, BCHE, BCL2, BCL2A1, BIRC2, BIRC5, BMP2, BMP4, BMPR2, BRCA1, BRCA2, BRIP1, C1QBP
- CADM1, CASP7, CASP8, CAT, CAV1, CCL20, CCND1, CCNE1, CCT5, CD109, CD40, CD74, CDA, CDH1, CDH2, CDH5, CDKN1B, CDKN2A, CENPF, CFL1, CHEK1, CHEK2, CLDN1, CLDN4, CLIC1, CLUL1, CMC2, CNR2, COL7A1, COMT, COTL1, CPT1A, CSF1, CSF1R, CSF2, CSF3, CST6, CTCF, CTNNB1, CTU1, CTU2, CUL5, CXCL12, CXCL2, CXCL3, CXCL8, CXCL9, CXCR4, CYP17A1, CYP19A1
- CYP1A1, CYP1B1, CYP24A1, CYP2D6, CYP3A4, DAP3, DDIT3, DEK, DEPP1, DES, DHFR, DIO3, DKK1, DLL1, DLL4, DNMT1, DNMT3A, DNMT3B, DPYD, DSC3, DTX3, DYNC2H1, E2F1, EDNRB, EEF1B2, EEF2, EFEMP1, EFNA1, EGF, EGFR, EIF2S2, EIF6, ELK3, ELP1, ELP3, EMSY, ENO1, EP300, EPB41L3, EPHB4, EPOR, ERBB2, ERBB3, ESR1, ESR2, ESRRA, ETS2, ETV4, EVL, EXO1
- EZH2, F3, FABP7, FASN, FBL, FBXW7, FGD5, FGF10, FGF3, FGF4, FGFR1, FGFR2, FHL2, FKBPL, FLNA, FLT1, FN1, FOS, FOXA1, FOXM1, FOXP3, FOXQ1, FST, FTO, GDF10, GJA1, GNAI2, GPER1, GPI, GPNMB, GPX1, GPX2, GPX4, GRB7, GSTP1, GUCY1A2, GZMB, H1-2, H2AX, H2BC12, H2BC7, HADHB, HES1, HEY1, HEY2, HEYL, HHEX, HIC1, HIF1A, HMMR
- HMOX1, HNRNPK, HNRNPL, HNRNPR, HOXB13, HOXB9, HOXD11, HP, HPSE, HRAS, HRG, HSP90AA1, HSPA1B, IBSP, ICAM5, IDO1, IFNB1, IFNG, IGBP1, IGF1, IGF1R, IGFBP5, IGFBP7, IL1B, IL24, IL6, ITSN2, JAG1, JAG2, JUN, KCNH1, KDR, KIT, KLK10, KMT2D, KRAS, KRT14, KRT18, KRT5, KRT8, LAMTOR5, LBX1, LDHAL6B, LDHB, LEF1, LEP, LEPR, LGR6, LIMD2, LLGL1
- LLGL2, LOXL2, LPAR1, LSP1, MAL, MAP2K7, MAP3K1, MDM2, MDM4, MECOM, MED12, MED28, MEIS1, METTL6, MFGE8, MIF, MKI67, MME, MMP1, MMP14, MMP2, MMP3, MMP9, MRPL13, MRPL19, MRPL9, MRPS22, MRPS23, MRPS28, MRPS7, MST1, MT3, MTDH, MTHFR, MTR, MYH9, NAT2, NCOA1, NCOA2, NCOA3, NCOR1, NDRG1, NDUFS3, NFKBIA, NMBR, NOP9, NOS2, NOS3, NOTCH1, NOTCH2
- NOTCH3, NOTCH4, NQO1, NQO2, NR2F1, NR2F6, NRCAM, NRG1, NRIP1, NSD2, NSUN6, NUDT2, OCLN, PABPC1, PAEP, PAK1, PALB2, PARP1, PCDHGB6, PDE2A, PDGFA, PDPK1, PDZK1, PER3, PGR, PHB1, PHGDH, PIK3CA, PIM1, PIN1, PLA2G4A, PPARGC1B, PPM1D, PPP1R12B, PRC1, PTEN, PTGS1, PTGS2, PTHLH, PTPRD, RAD51, RAD51B, RAD51C, RAD54L, RAF1, RALYL, RARA, RARB, RB1, RB1CC1
- RBM3, RECQL, RELA, REPS2, RGS2, RIBC2, RNF115, RNF182, ROR1, RPL23A, RPL31, RPS4X, RPS6, RPS6KB2, RPS7, RPS8, RRAD, RSPO3, RXRB, SERPINB2, SERPINB5, SETBP1, SETD2, SFRP1, SFRP2, SFRP5, SHMT1, SIM1, SIRT1, SLC28A1, SLC2A1, SLC2A10, SLC2A2, SLC2A5, SLC39A6, SLC5A5, SLC67A1, SLCO1B1, SNAI1, SNAI2, SNCG, SOD2, SPP1, SRC, STARD8, STAT3, STAT5A, STC2, STMN1, SYNE1
- SYNJ2, TAFA4, TANK, TBX3, TCL1B, TERT, TFAP2A, TFPI2, TFRC, TGFBR2, TGM2, THBS1, THEMIS2, TLE3, TMEM25, TNF, TNFSF10, TNIP1, TOP2A, TOX3, TP53, TP53BP2, TP73, TRERF1, TSG101, TUBB3, TYMS, UBE2C, UMPS, UPK1B, VDR, VEGFB, VEGFC, VIM, VPS39, WNT10B, WT1, WWOX, XRCC2, XRCC3, YAP1, YBX1, ZC3H11A, ZEB1, ZEB2, ZNF365, ZNF366, ZNF432

Category: Mammary Neoplasms